MNXR150710: 5-androstene-3,17-dione delta5-delta4-isomerase

Reaction: androst-4-ene-3,17-dione = androst-5-ene-3,17-dione
Mass and charge balanced.
Compounds:
- androst-4-ene-3,17-dione (MNXM730402; chebi:16422), C19H26O2, charge 0, SMILES C[C@]12CCC(=O)C=C1CC[C@@H]1[C@@H]2CC[C@]2(C)C(=O)CC[C@@H]12
- androst-5-ene-3,17-dione (MNXM736128; chebi:83865), C19H26O2, charge 0, SMILES C[C@]12CCC(=O)CC1=CC[C@@H]1[C@@H]2CC[C@]2(C)C(=O)CC[C@@H]12
EC numbers: 2.5.1.18 (glutathione transferase); 5.3.3.1 (steroid Delta-isomerase)

The same reaction in each source database:
- KEGG R09955 (5-androstene-3,17-dione delta5-delta4-isomerase): 5-Androstene-3,17-dione <=> Androstenedione
- MetaCyc RXN66-362: androst-5-ene-3,17-dione => androstenedione
- Rhea 43936: androst-5-ene-3,17-dione = androst-4-ene-3,17-dione
- SABIO-RK 7930: Androst-5-ene-3,17-dione = Androst-4-ene-3,17-dione
- ModelSEED rxn16802 (5-androstene-3,17-dione delta5-delta4-isomerase; R09955; androstenedione isomerase): 5-Androstene-3,17-dione = Androstenedione
